MNXR185558: acyl-CoA 15-desaturase

Reaction: (9Z,12Z,15Z)-hexadecatrienoyl-CoA + 2 FERRICYTOCHROME-B5 + 2 H2O = (9Z,12Z)-hexadecadienoyl-CoA + 2 FERROCYTOCHROME-B5 + O2
Not balanced or not checked.
EC numbers: 1.14.19.13 (acyl-CoA 15-desaturase)

The same reaction in each source database:
- ModelSEED rxn44136: O2 + 2 H+ + 16:2-delta9,12-CoA + 2 FERROCYTOCHROME-B5 = 2 H2O + 16:3-delta9,12,15-CoA + 2 FERRICYTOCHROME-B5
